EIF1AX: innate immunity interactions
Curated in InnateDB. Organism: Homo sapiens.

APP physically associates with EIF1AX (physical association). protein array, PMID 21832049